MNXR206940: reaction in the MetaNetX namespace

Reaction: sitagliptin [side 1] = sitagliptin [side 2]
Mass and charge balanced. Transport between compartments.
Compounds:
- sitagliptin (MNXM1372394; chebi:40237), C16H15F6N5O, charge 0, SMILES N[C@@H](CC(=O)N1CCN2C(=NN=C2C(F)(F)F)C1)CC1=C(F)C=C(F)C(F)=C1

The same reaction in each source database:
- VMH STGte: Sitagliptin [cytosol] => Sitagliptin [extracellular]
- VMH STGtepp: Sitagliptin [cytosol] => Sitagliptin [periplasm]
- VMH STGtex: Sitagliptin [extracellular] => Sitagliptin [periplasm]
